Relations of Homo sapiens tyraminium in Recon X, through Pathway Commons
Pathway Commons derived these pairs by rule from the database's reactions. Any PMIDs belong to those reactions, and may not test the pair.

tyraminium is produced from L-tyrosine [PMID 6131938].
tyraminium is used to produce (4-hydroxyphenyl)acetaldehyde [PMID 8255365, 11336106, 14697899]; N-methyltyraminium [PMID 9813302, 10552930]; S-adenosyl-L-homocysteine [PMID 9813302, 10552930]; adenosine 3',5'-bismonophosphate(4-) [PMID 11535246, 15293241]; ammonium [PMID 8255365, 11336106, 14697899]; hydrogen peroxide [PMID 8255365, 11336106, 14697899]; tyramine sulfate [PMID 11535246, 15293241].
tyraminium reacts with 3'-phosphonato-5'-adenylyl sulfate(4-) [PMID 11535246, 15293241]; S-adenosyl-L-methionine [PMID 9813302, 10552930].